Compound: Exserohilone
KEGG compound C10593

## Properties
Formula: C20H22N2O6S2
Exact mass: 450.0919
Mol weight: 450.53

## Cross-references
CAS: 99572-22-2
PubChem: 12776
ChEBI: 4954
KNApSAcK: C00002338
J-GLOBAL: J441.726G
